# C1y-C4a:C8y+N1x+*-*+*+O4a:C1b-C1b
KEGG reaction class RC01072 (atom-type changes at the reaction centre, the different atoms and the matched atoms)

Substrate-product pairs:
- Secologanin / 3-alpha(S)-Strictosidine
- Secologanin / Deacetylisoipecoside
- Secologanin / Deacetylipecoside
- (S)-Norlaudanosoline / 3,4-Dihydroxyphenylacetaldehyde
- 4-Hydroxyphenylacetaldehyde / (S)-Norcoclaurine
- Tubulosine / Protoemetine
- Cephaeline / Protoemetine
- Emetine / Protoemetine
- Protoemetine / Deoxytubulosine
- Protoemetine / 7'-O-Demethylcephaeline

Reactions:
- 3-alpha(S)-Strictosidine + H2O <=> Tryptamine + Secologanin (R03738)
- 3,4-Dihydroxyphenylacetaldehyde + Dopamine <=> (S)-Norlaudanosoline + H2O (R04084)
- 4-Hydroxyphenylacetaldehyde + Dopamine <=> (S)-Norcoclaurine + H2O (R04305)
- Dopamine + Secologanin <=> Deacetylipecoside + H2O (R05749)
- Dopamine + Secologanin <=> Deacetylisoipecoside + H2O (R05750)
- Protoemetine <=> Tubulosine (R05894)
- Protoemetine + Tryptamine <=> Deoxytubulosine (R05895)
- Protoemetine + Dopamine <=> 7'-O-Demethylcephaeline + H2O (R11684)

Pathways:
- Indole alkaloid biosynthesis (rn00901)
- Isoquinoline alkaloid biosynthesis (rn00950)
- Metabolic pathways (rn01100)
- Biosynthesis of secondary metabolites (rn01110)

Orthologs:
- strictosidine synthase [EC:3.5.99.13] (K01757)
- (S)-norcoclaurine synthase [EC:3.5.99.14] (K13382)
